# DnaA-ATP transcriptional dual regulator (Chromosomal replication initiator protein DnaA, dnaA, UniProt P03004)

Organism: Escherichia coli K-12
Cofactors: Adenosine triphosphate

## Function
Plays a key role in the initiation and regulation of chromosomal replication. Binds in an ATP-dependent fashion to the origin of replication (oriC) to initiate formation of the DNA replication initiation complex exactly once per cell cycle. Binds the DnaA box (consensus sequence 5'-TTATC[CA]A[CA]A-3'); subsequent binding of DNA polymerase III subunits leads to replisome formation. The DnaA-ATP form converts to DnaA-ADP; once converted to ADP the protein cannot initiate replication, ensuring only 1 round of replication per cell cycle. DnaA can inhibit its own gene expression as well as that of other genes such as dam, rpoH, ftsA and mioC.

## Reactions it takes part in
dnaA + Adenosine triphosphate => DnaA-ATP transcriptional dual regulator

## Regulation
DnaA-ATP transcriptional dual regulator activates (+) dnaA binding site
DnaA-ATP transcriptional dual regulator inhibits (-) dnaA binding site